MCRS1: innate immunity interactions
Curated in InnateDB. Organism: Homo sapiens.

- MCRS1 interacts with PHC2 (physical association). pull down, T cell, embryonic kidney cell line, PMID 16189514; affinity chromatography technology, PMID 16189514
- MCRS1 interacts with TERT (physical association). affinity chromatography technology, PMID 15044100; anti tag coimmunoprecipitation, epithelial cell, embryonic kidney cell line, PMID 15044100; pull down, epithelial cell, embryonic kidney cell line, PMID 15044100
- PINX1 interacts with MCRS1 (physical association). affinity chromatography technology, PMID 15044100; coimmunoprecipitation, epithelial cell, embryonic kidney cell line, PMID 15044100; pull down, PMID 15044100